Pathway figure: N6-methyladenosine-dependent modification of circGARS acts as a new player that promotes SLE progression through the NFKB/A20 axis
Paper: N6-methyladenosine-dependent modification of circGARS acts as a new player that promotes SLE progression through the NF-κB/A20 axis. Xingwang Zhao, et al. Arthritis Res Ther. 2022;24:37. PMC8815128, F6
Possible Homo sapiens genes, matched automatically to the figure's text: AGO2, YTHDF2, POLI

Caption: Schematic diagram of the regulatory mechanism of circGARS in the pathogenesis of SLE. CircGARS directly combined with miR-19a regulate the expression of A20 to influence the immune responses regulated by the NF-κB pathway as a negative feedback mechanism. Moreover, circGARS enhanced the transcriptional level by directly binding to m6A modification proteins. In addition, miR-19a regulated A20 degradation by downregulating YTHDF2
